ACTIVATED PI3K-DELTA SYNDROME
Organism: Homo sapiens
Source: DisGeNet, disease

Members (3):
- PIK3CD, PIK3R1, PTEN